Organisms with evidence: Homo sapiens, Rhodospirillum rubrum
Source: MetaCyc

Reactions in order:
1. S-methyl-5'-thioadenosine + phosphate => adenine + S-methyl-5-thio-α-D-ribose 1-phosphate (EC 2.4.2.28)
   enzyme: 5'-methylthioadenosine phosphorylase [Homo sapiens], encoded by MTAP (Q13126); inhibited by 5'-chloroformycin, 5'-(methylsulfanyl)tubercidin
   enzyme: S-methyl-5'-thioadenosine phosphorylase [Rhodospirillum rubrum], encoded by mtnP (Rru_A0361)

Genes (2): MTAP, mtnP

This is the pathway S-methyl-5'-thioadenosine degradation II

Identifier: PWY-6756
Synonyms: methylthioadenosine degradation II
Pathway class: S-methyl-5'-thioadenosine Degradation
Expected taxonomic range: Eukaryota; Archaea; Bacteria
